Possible Homo sapiens genes, matched automatically to the figure's text: RAD51, CGAS, CCL5, CXCL10, TBK1
Possible Mus musculus genes, matched automatically to the figure's text: Rad51, Cgas, Ccl5, Cxcl10, Tbk1

Caption: Effect of PARP inhibitors on tumor cells and microenvironment. Chronic hypoxia decreases transcription of homologous recombination proteins, as RAD51, rendering the tumor cells susceptible to PARP inhibitors. This is the concept of «contextual synthetic lethality». Cytosolic double-strand DNA (dsDNA) fragments, generated by the effect of Parpi on tumor cells, activate cGAS-cGAMP-STING pathway, leading to the transcription of type 1 IFN genes and the production of pro inflammatory cytokines. This generates a significant immune response, recruiting activated lymphocytes T and dendritic cells. STING pathway activates also the PDL-1 transcription, inhibiting the immune system through PD-1/PDL-1 interaction.
Paper: The Role of PARP Inhibitors in the Ovarian Cancer Microenvironment: Moving Forward From Synthetic Lethality. Margherita Turinetto, et al. Front Oncol. 2021;11:689829. PMC8238121, F1
Pathway figure: PARP Inhibitors in the Ovarian Cancer Microenvironment: Moving Forward From Synthetic Lethality
